Thiamine diphosphate biosynthesis in Corynebacterium efficiens (strain DSM 44549 / YS-314 / AJ 12310 / JCM 11189 / NBRC 100395)

Class: Cofactor biosynthesis

Member: Phosphomethylpyrimidine synthase, gene thiC (CE1407), UniProt Q8FPT3, EC 4.1.99.17
  5-amino-1-(5-phospho-beta-D-ribosyl)imidazole + S-adenosyl-L-methionine = 4-amino-2-methyl-5-(phosphooxymethyl)pyrimidine + CO + 5'-deoxyadenosine + formate + L-methionine + 3 H(+) [RHEA:24840]
  Cofactors: [4Fe-4S] cluster
  Function: Catalyzes the synthesis of the hydroxymethylpyrimidine phosphate (HMP-P) moiety of thiamine from aminoimidazole ribotide (AIR) in a radical S-adenosyl-L-methionine (SAM)-dependent reaction.
  Evidence for the pathway: by sequence model
Member: Thiazole synthase, gene thiG (CE1936), UniProt Q8FP52, EC 2.8.1.10
  [ThiS sulfur-carrier protein]-C-terminal-Gly-aminoethanethioate + 2-iminoacetate + 1-deoxy-D-xylulose 5-phosphate = [ThiS sulfur-carrier protein]-C-terminal Gly-Gly + 2-[(2R,5Z)-2-carboxy-4-methylthiazol-5(2H)-ylidene]ethyl phosphate + 2 H2O + H(+) [RHEA:26297]
  Location: Cytoplasm
  Function: Catalyzes the rearrangement of 1-deoxy-D-xylulose 5-phosphate (DXP) to produce the thiazole phosphate moiety of thiamine. Sulfur is provided by the thiocarboxylate moiety of the carrier protein ThiS. In vitro, sulfur can be provided by H(2)S.
  Evidence for the pathway: by sequence model

Sub-pathway: 4-amino-2-methyl-5-diphosphomethylpyrimidine from 5-amino-1-(5-phospho-D-ribosyl)imidazole
Step 3 of 3: Thiamine biosynthesis multifunctional protein ThiED, gene thiED (CE1591), UniProt Q8FTH8, EC 2.5.1.3, 2.7.1.49, 2.7.4.7
  2-[(2R,5Z)-2-carboxy-4-methylthiazol-5(2H)-ylidene]ethyl phosphate + 4-amino-2-methyl-5-(diphosphooxymethyl)pyrimidine + 2 H(+) = thiamine phosphate + CO2 + diphosphate [RHEA:47844]
  2-(2-carboxy-4-methylthiazol-5-yl)ethyl phosphate + 4-amino-2-methyl-5-(diphosphooxymethyl)pyrimidine + 2 H(+) = thiamine phosphate + CO2 + diphosphate [RHEA:47848]
  4-methyl-5-(2-phosphooxyethyl)-thiazole + 4-amino-2-methyl-5-(diphosphooxymethyl)pyrimidine + H(+) = thiamine phosphate + diphosphate [RHEA:22328]
  4-amino-5-hydroxymethyl-2-methylpyrimidine + ATP = 4-amino-2-methyl-5-(phosphooxymethyl)pyrimidine + ADP + H(+) [RHEA:23096]
  4-amino-2-methyl-5-(phosphooxymethyl)pyrimidine + ATP = 4-amino-2-methyl-5-(diphosphooxymethyl)pyrimidine + ADP [RHEA:19893]
  Cofactors: Mg(2+)
  Function: Condenses 4-methyl-5-(beta-hydroxyethyl)thiazole monophosphate (THZ-P) and 2-methyl-4-amino-5-hydroxymethyl pyrimidine pyrophosphate (HMP-PP) to form thiamine monophosphate (TMP).
  Function: Catalyzes the phosphorylation of hydroxymethylpyrimidine phosphate (HMP-P) to HMP-PP, and of HMP to HMP-P.

Sub-pathway: 4-methyl-5-(2-phosphoethyl)-thiazole from 5-(2-hydroxyethyl)-4-methylthiazole
Step 1 of 1: Hydroxyethylthiazole kinase, gene thiM (CE1592), UniProt Q8FTH7, EC 2.7.1.50
  5-(2-hydroxyethyl)-4-methylthiazole + ATP = 4-methyl-5-(2-phosphooxyethyl)-thiazole + ADP + H(+) [RHEA:24212]
  Cofactors: Mg(2+)
  Evidence for the pathway: by sequence model

Sub-pathway: thiamine phosphate from 4-amino-2-methyl-5-diphosphomethylpyrimidine and 4-methyl-5-(2-phosphoethyl)-thiazole
Step 1 of 1: Thiamine-phosphate synthase, gene thiE (CE1933), UniProt Q8FP55, EC 2.5.1.3
  2-[(2R,5Z)-2-carboxy-4-methylthiazol-5(2H)-ylidene]ethyl phosphate + 4-amino-2-methyl-5-(diphosphooxymethyl)pyrimidine + 2 H(+) = thiamine phosphate + CO2 + diphosphate [RHEA:47844]
  2-(2-carboxy-4-methylthiazol-5-yl)ethyl phosphate + 4-amino-2-methyl-5-(diphosphooxymethyl)pyrimidine + 2 H(+) = thiamine phosphate + CO2 + diphosphate [RHEA:47848]
  4-methyl-5-(2-phosphooxyethyl)-thiazole + 4-amino-2-methyl-5-(diphosphooxymethyl)pyrimidine + H(+) = thiamine phosphate + diphosphate [RHEA:22328]
  Cofactors: Mg(2+)
  Function: Condenses 4-methyl-5-(beta-hydroxyethyl)thiazole monophosphate (THZ-P) and 2-methyl-4-amino-5-hydroxymethyl pyrimidine pyrophosphate (HMP-PP) to form thiamine monophosphate (TMP).
  Evidence for the pathway: by sequence model
Step 1 of 1: Thiamine biosynthesis multifunctional protein ThiED, gene thiED (CE1591), UniProt Q8FTH8, EC 2.5.1.3, 2.7.1.49, 2.7.4.7
  2-[(2R,5Z)-2-carboxy-4-methylthiazol-5(2H)-ylidene]ethyl phosphate + 4-amino-2-methyl-5-(diphosphooxymethyl)pyrimidine + 2 H(+) = thiamine phosphate + CO2 + diphosphate [RHEA:47844]
  2-(2-carboxy-4-methylthiazol-5-yl)ethyl phosphate + 4-amino-2-methyl-5-(diphosphooxymethyl)pyrimidine + 2 H(+) = thiamine phosphate + CO2 + diphosphate [RHEA:47848]
  4-methyl-5-(2-phosphooxyethyl)-thiazole + 4-amino-2-methyl-5-(diphosphooxymethyl)pyrimidine + H(+) = thiamine phosphate + diphosphate [RHEA:22328]
  4-amino-5-hydroxymethyl-2-methylpyrimidine + ATP = 4-amino-2-methyl-5-(phosphooxymethyl)pyrimidine + ADP + H(+) [RHEA:23096]
  4-amino-2-methyl-5-(phosphooxymethyl)pyrimidine + ATP = 4-amino-2-methyl-5-(diphosphooxymethyl)pyrimidine + ADP [RHEA:19893]
  Cofactors: Mg(2+)
  Function: Condenses 4-methyl-5-(beta-hydroxyethyl)thiazole monophosphate (THZ-P) and 2-methyl-4-amino-5-hydroxymethyl pyrimidine pyrophosphate (HMP-PP) to form thiamine monophosphate (TMP).
  Function: Catalyzes the phosphorylation of hydroxymethylpyrimidine phosphate (HMP-P) to HMP-PP, and of HMP to HMP-P.
